AKT1 mediates multiple phosphorylation events that functionally promote HSF1 activation.
Source: Biofactoid, through Pathway Commons. Organism: Homo sapiens.
Pathway Commons derived these pairs by rule from the database's reactions. Any PMIDs belong to those reactions, and may not test the pair.

Network:
- Found in complexes with one another: CDK9, GTF2B, HSF1.

Genes (3): CDK9, GTF2B, HSF1